A lipid-related gene of Rattus norvegicus (LIPID MAPS Proteome Database).

EC Number: 1.1.1.-
Catalytic Activity: Androsterone + NAD(P)(+) = 5-alpha-androstane- 3,17-dione + NAD(P)H.
Function: NADP-dependent 17-alpha-hydroxysteroid dehydrogenase that converts 5-alpha-androstane-3,17-dione into androsterone. Has lower 3-alpha-hydroxysteroid dehydrogenase activity. Has broad substrate specificity and acts on various 17-alpha- hydroxysteroids, 17-ketosteroids, 3-alpha hydroxysteroids and 3- ketosteroids. Reduction of keto groups is strictly stereoselective. Reduction of 17-ketosteroids yields only 17- alpha-hydroxysteroids. Likewise, reduction of 3-ketosteroids yields only 3-alpha-hydroxysteroids (By similarity)
Similarity: Belongs to the aldo/keto reductase family
Subcellular Location: Cytoplasm .
Subunit: Monomer
Reactome pathways: Arachidonic acid metabolism; Bile acid and bile salt metabolism; Disease; Diseases associated with visual transduction; Metabolism; Metabolism of lipids and lipoproteins; Retinoid metabolism and transport; Signal Transduction; Synthesis of bile acids and bile salts; Synthesis of bile acids and bile salts via 24-hydroxycholesterol; Synthesis of bile acids and bile salts via 27-hydroxycholesterol; Synthesis of bile acids and bile salts via 7alpha-hydroxycholesterol; Synthesis of Prostaglandins (PG) and Thromboxanes (TX); Visual phototransduction
GO function: androsterone dehydrogenase activity (IEA)
GO process: steroid metabolic process (IEA)
GO component: cytoplasm (IEA)
Domains: Aldo/keto reductase; Aldo/keto reductase subgroup; Aldo/keto reductase, conserved site; NADP-dependent oxidoreductase domain

Together, these records describe Akr1c2, aldo-keto reductase family 1, member C2 (Rattus norvegicus).